Biomass and maintenance functions in Escherichia coli SE15
Subsystem of iECSF_1327, a genome-scale metabolic model of Escherichia coli SE15. It holds 4 reactions and 2 genes.

reaction | equation | compartment | EC | gene rule | PMID
BIOMASS_Ec_iJO1366_WT_53p95M: E. coli biomass objective function (iJO1366) - WT - with 53.95 GAM estimate | 0.000223 10-Formyltetrahydrofolate [cytosol] + 0.000223 2-Demethylmenaquinol 8 [cytosol] + 2.5e-05 [2Fe-2S] iron-sulfur cluster [cytosol] + 0.000248 [4Fe-4S] iron-sulfur cluster [cytosol] + 0.000223 5-Methyltetrahydrofolate [cytosol] + 0.000279 Acetyl-CoA [cytosol] + 0.000223 Adenosylcobalamin [cytosol] + 0.499149 L-Alanine [cytosol] + 0.000223 S-Adenosyl-L-methionine [cytosol] + 0.28742 L-Arginine [cytosol] + 0.234232 L-Asparagine [cytosol] + 0.234232 L-Aspartate [cytosol] + 54.12 ATP [cytosol] + 0.000116 Bis-molybdopterin guanine dinucleotide [cytosol] + 2e-06 Biotin [cytosol] + 0.004952 Calcium [cytosol] + 0.000223 Chorismate [cytosol] + 0.004952 Chloride [cytosol] + 0.002944 Cardiolipin (tetrahexadecanoyl, n-C16:0) [periplasm] + 0.00229 Cardiolipin (tetrahexadec-9-enoyl, n-C16:1) [periplasm] + 0.00118 Cardiolipin (tetraoctadec-11-enoyl, n-C18:1) [periplasm] + 0.000168 Coenzyme A [cytosol] + 2.4e-05 Co2+ [cytosol] + 0.008151 Core oligosaccharide lipid A [extracellular space] + 0.129799 CTP [cytosol] + 0.000674 Copper [cytosol] + 0.088988 L-Cysteine [cytosol] + 0.024805 DATP [cytosol] + 0.025612 DCTP [cytosol] + 0.025612 DGTP [cytosol] + 0.024805 DTTP [cytosol] + 0.000223 Enterochelin [cytosol] + 0.000223 Flavin adenine dinucleotide oxidized [cytosol] + 0.006388 Fe2+ [cytosol] + 0.007428 Iron (Fe3+) [cytosol] + 0.255712 L-Glutamine [cytosol] + 0.255712 L-Glutamate [cytosol] + 0.595297 Glycine [cytosol] + 0.154187 Glycogen [cytosol] + 0.000223 Reduced glutathione [cytosol] + 0.209121 GTP [cytosol] + 48.7529 H2O [cytosol] + 0.000223 Heme O [cytosol] + 0.092056 L-Histidine [cytosol] + 0.282306 L-Isoleucine [cytosol] + 0.18569 Potassium [cytosol] + 0.437778 L-Leucine [cytosol] + 3e-06 Lipoate (protein bound) [cytosol] + 0.333448 L-Lysine [cytosol] + 3.1e-05 Malonyl CoA [cytosol] + 0.149336 L-Methionine [cytosol] + 0.008253 Magnesium [cytosol] + 0.000223 5,10-Methylenetetrahydrofolate [cytosol] + 0.000658 Manganese [cytosol] + 7e-06 Molybdate [cytosol] + 7e-06 Molybdopterin cytosine dinucleotide [cytosol] + 7e-06 Molybdopterin guanine dinucleotide [cytosol] + 0.000223 Menaquinol 8 [cytosol] + 0.001345 Two linked disacharide tripeptide murein units (uncrosslinked, middle of chain) [periplasm] + 0.000605 Two disacharide linked murein units, tripeptide crosslinked tetrapeptide (A2pm->D-ala) (middle of chain) [periplasm] + 0.005381 Two linked disacharide tetrapeptide murein units (uncrosslinked, middle of chain) [periplasm] + 0.005448 Two disacharide linked murein units, tetrapeptide corsslinked tetrapeptide (A2pm->D-ala) (middle of chain) [periplasm] + 0.000673 Three disacharide linked murein units (tetrapeptide crosslinked tetrapeptide (A2pm->D-ala) & tetrapeptide corsslinked tetrapeptide (A2pm->D-ala)) (middle of chain) [periplasm] + 0.001787 Nicotinamide adenine dinucleotide [cytosol] + 4.5e-05 Nicotinamide adenine dinucleotide - reduced [cytosol] + 0.000112 Nicotinamide adenine dinucleotide phosphate [cytosol] + 0.000335 Nicotinamide adenine dinucleotide phosphate - reduced [cytosol] + 0.012379 Ammonium [cytosol] + 0.000307 Nickel [cytosol] + 0.012366 Phosphatidylethanolamine (dihexadecanoyl, n-C16:0) [cytosol] + 0.031798 Phosphatidylethanolamine (dihexadecanoyl, n-C16:0) [periplasm] + 0.009618 Phosphatidylethanolamine (dihexadec-9enoyl, n-C16:1) [cytosol] + 0.024732 Phosphatidylethanolamine (dihexadec-9enoyl, n-C16:1) [periplasm] + 0.004957 Phosphatidylethanolamine (dioctadec-11-enoyl, n-C18:1) [cytosol] + 0.012747 Phosphatidylethanolamine (dioctadec-11-enoyl, n-C18:1) [periplasm] + 0.005707 Phosphatidylglycerol (dihexadecanoyl, n-C16:0) [cytosol] + 0.004892 Phosphatidylglycerol (dihexadecanoyl, n-C16:0) [periplasm] + 0.004439 Phosphatidylglycerol (dihexadec-9-enoyl, n-C16:1) [cytosol] + 0.003805 Phosphatidylglycerol (dihexadec-9-enoyl, n-C16:1) [periplasm] + 0.002288 Phosphatidylglycerol (dioctadec-11-enoyl, n-C18:1) [cytosol] + 0.001961 Phosphatidylglycerol (dioctadec-11-enoyl, n-C18:1) [periplasm] + 0.180021 L-Phenylalanine [cytosol] + 0.000223 Protoheme [cytosol] + 0.214798 L-Proline [cytosol] + 0.03327 Putrescine [cytosol] + 0.000223 Pyridoxal 5'-phosphate [cytosol] + 0.000223 Ubiquinol-8 [cytosol] + 0.000223 Riboflavin [cytosol] + 0.209684 L-Serine [cytosol] + 0.000223 Siroheme [cytosol] + 0.004126 Sulfate [cytosol] + 0.006744 Spermidine [cytosol] + 9.8e-05 Succinyl-CoA [cytosol] + 0.000223 5,6,7,8-Tetrahydrofolate [cytosol] + 0.000223 Thiamine diphosphate [cytosol] + 0.246506 L-Threonine [cytosol] + 0.055234 L-Tryptophan [cytosol] + 0.133993 L-Tyrosine [cytosol] + 5.5e-05 Undecaprenyl diphosphate [cytosol] + 0.140101 UTP [cytosol] + 0.411184 L-Valine [cytosol] + 0.000324 Zinc [cytosol] -> 53.95 ADP [cytosol] + 53.95 H+ [cytosol] + 53.9459 Phosphate [cytosol] + 0.749831 Diphosphate [cytosol] | several | - | - | -
BIOMASS_Ec_iJO1366_core_53p95M: E. coli biomass objective function (iJO1366) - core - with 53.95 GAM estimate | 0.000223 10-Formyltetrahydrofolate [cytosol] + 2.6e-05 [2Fe-2S] iron-sulfur cluster [cytosol] + 0.000223 2-Octaprenyl-6-hydroxyphenol [cytosol] + 0.00026 [4Fe-4S] iron-sulfur cluster [cytosol] + 0.513689 L-Alanine [cytosol] + 0.000223 S-Adenosyl-L-methionine [cytosol] + 0.295792 L-Arginine [cytosol] + 0.241055 L-Asparagine [cytosol] + 0.241055 L-Aspartate [cytosol] + 54.1248 ATP [cytosol] + 0.000122 Bis-molybdopterin guanine dinucleotide [cytosol] + 2e-06 Biotin [cytosol] + 0.005205 Calcium [cytosol] + 0.005205 Chloride [cytosol] + 0.000576 Coenzyme A [cytosol] + 2.5e-05 Co2+ [cytosol] + 0.133508 CTP [cytosol] + 0.000709 Copper [cytosol] + 0.09158 L-Cysteine [cytosol] + 0.026166 DATP [cytosol] + 0.027017 DCTP [cytosol] + 0.027017 DGTP [cytosol] + 0.026166 DTTP [cytosol] + 0.000223 Flavin adenine dinucleotide oxidized [cytosol] + 0.006715 Fe2+ [cytosol] + 0.007808 Iron (Fe3+) [cytosol] + 0.26316 L-Glutamine [cytosol] + 0.26316 L-Glutamate [cytosol] + 0.612638 Glycine [cytosol] + 0.215096 GTP [cytosol] + 48.6015 H2O [cytosol] + 0.094738 L-Histidine [cytosol] + 0.290529 L-Isoleucine [cytosol] + 0.195193 Potassium [cytosol] + 0.019456 KDO(2)-lipid IV(A) [extracellular space] + 0.450531 L-Leucine [cytosol] + 0.343161 L-Lysine [cytosol] + 0.153686 L-Methionine [cytosol] + 0.008675 Magnesium [cytosol] + 0.000223 5,10-Methylenetetrahydrofolate [cytosol] + 0.000691 Manganese [cytosol] + 7e-06 Molybdate [cytosol] + 0.013894 Two disacharide linked murein units, pentapeptide crosslinked tetrapeptide (A2pm->D-ala) (middle of chain) [periplasm] + 0.001831 Nicotinamide adenine dinucleotide [cytosol] + 0.000447 Nicotinamide adenine dinucleotide phosphate [cytosol] + 0.013013 Ammonium [cytosol] + 0.000323 Nickel [cytosol] + 0.017868 Phosphatidylethanolamine (dihexadecanoyl, n-C16:0) [cytosol] + 0.045946 Phosphatidylethanolamine (dihexadecanoyl, n-C16:0) [periplasm] + 0.054154 Phosphatidylethanolamine (dihexadec-9enoyl, n-C16:1) [cytosol] + 0.02106 Phosphatidylethanolamine (dihexadec-9enoyl, n-C16:1) [periplasm] + 0.185265 L-Phenylalanine [cytosol] + 0.000223 Protoheme [cytosol] + 0.221055 L-Proline [cytosol] + 0.000223 Pyridoxal 5'-phosphate [cytosol] + 0.000223 Riboflavin [cytosol] + 0.215792 L-Serine [cytosol] + 0.000223 Siroheme [cytosol] + 0.004338 Sulfate [cytosol] + 0.000223 5,6,7,8-Tetrahydrofolate [cytosol] + 0.000223 Thiamine diphosphate [cytosol] + 0.253687 L-Threonine [cytosol] + 0.056843 L-Tryptophan [cytosol] + 0.137896 L-Tyrosine [cytosol] + 5.5e-05 Undecaprenyl diphosphate [cytosol] + 0.144104 UTP [cytosol] + 0.423162 L-Valine [cytosol] + 0.000341 Zinc [cytosol] -> 53.95 ADP [cytosol] + 53.95 H+ [cytosol] + 53.9457 Phosphate [cytosol] + 0.773903 Diphosphate [cytosol] | several | - | - | -
ATPM: ATP maintenance requirement | ATP + H2O -> ADP + H+ + Phosphate | cytosol | 3.6.1.5, 3.6.3.34, 3.6.3.20, 3.6.3.53, 3.6.3.8, 3.6.3.32, 3.6.4.12, 3.6.3.48, 3.6.3.40, 3.6.3.9, 3.6.3.23, 3.6.3.22, 3.6.3.54, 3.6.3.1, 3.6.1.8, 3.6.3.29, 3.6.3.17, 3.6.3.50, 3.6.3.39, 3.6.3.19, 3.6.3.4, 3.6.3.35, 3.6.3.16, 3.6.4.4, 3.6.3.37, 3.6.4.8, 3.6.3.31, 3.6.3.6, 3.6.4.5, 3.6.3.52, 3.6.3.2, 3.6.3.14, 3.6.3.51, 3.6.3.25, 3.6.3.38, 3.6.3.33, 3.6.3.43, 3.6.4.10, 3.6.4.13, 3.6.3.3, 3.6.3.10, 3.6.3.24, 3.6.3.44, 3.6.3.15, 3.6.3.5, 3.6.1.3, 3.6.1.15, 3.6.4.2, 3.6.4.3, 3.6.3.42, 3.6.3.11, 3.6.3.28, 3.6.3.30, 3.6.4.1, 3.6.4.11, 3.6.3.47, 3.6.4.6, 3.6.3.36, 3.6.3.21, 3.6.3.12, 3.6.3.18, 3.6.3.26, 3.6.3.27, 3.6.3.7, 3.6.4.9, 3.6.4.7, 3.6.3.46, 3.6.3.41, 3.6.3.49 | - | -
NTP1: Nucleoside-triphosphatase (ATP) | ATP + H2O -> ADP + H+ + Phosphate | cytosol | 3.6.1.5, 3.6.3.34, 3.6.3.20, 3.6.3.53, 3.6.3.8, 3.6.3.32, 3.6.4.12, 3.6.3.48, 3.6.3.40, 3.6.3.9, 3.6.3.23, 3.6.3.22, 3.6.3.54, 3.6.3.1, 3.6.1.8, 3.6.3.29, 3.6.3.17, 3.6.3.50, 3.6.3.39, 3.6.3.19, 3.6.3.4, 3.6.3.35, 3.6.3.16, 3.6.4.4, 3.6.3.37, 3.6.4.8, 3.6.3.31, 3.6.3.6, 3.6.4.5, 3.6.3.52, 3.6.3.2, 3.6.3.14, 3.6.3.51, 3.6.3.25, 3.6.3.38, 3.6.3.33, 3.6.3.43, 3.6.4.10, 3.6.4.13, 3.6.3.3, 3.6.3.10, 3.6.3.24, 3.6.3.44, 3.6.3.15, 3.6.3.5, 3.6.1.3, 3.6.1.15, 3.6.4.2, 3.6.4.3, 3.6.3.42, 3.6.3.11, 3.6.3.28, 3.6.3.30, 3.6.4.1, 3.6.4.11, 3.6.3.47, 3.6.4.6, 3.6.3.36, 3.6.3.21, 3.6.3.12, 3.6.3.18, 3.6.3.26, 3.6.3.27, 3.6.3.7, 3.6.4.9, 3.6.4.7, 3.6.3.46, 3.6.3.41, 3.6.3.49 | ECSF_0588 or ECSF_4050 | -